# hsa-miR-5698

Organism: Mus musculus
Source: miRTarBase
Content: experimentally tested microRNA to target interactions; genes are those of the organism named

Weak evidence from HITS-CLIP聽, PMID 24038734 (7):
Fbxo6, Hhip, Entpd4, Osbpl10, Mapk8ip2, Ago2, Ang
